Organism: Ruegeria pomeroyi (strain ATCC 700808 / DSM 15171 / DSS-3) (Silicibacter pomeroyi)

Member: Phosphoenolpyruvate carboxykinase (ATP), gene pckA (SPO0709), UniProt Q5LVJ2, EC 4.1.1.49
  oxaloacetate + ATP = phosphoenolpyruvate + ADP + CO2 [RHEA:18617]
  Cofactors: Mn(2+)
  Location: Cytoplasm
  Evidence for the pathway: by sequence model
Member: Glucose-6-phosphate isomerase, gene pgi (SPO2046), UniProt Q5LRS9, EC 5.3.1.9
  alpha-D-glucose 6-phosphate = beta-D-fructose 6-phosphate [RHEA:11816]
  Location: Cytoplasm
  Evidence for the pathway: by sequence model
Member: Triosephosphate isomerase, gene tpiA (SPO2621), UniProt Q5LQ75, EC 5.3.1.1
  D-glyceraldehyde 3-phosphate = dihydroxyacetone phosphate [RHEA:18585]
  Location: Cytoplasm
  Function: Involved in the gluconeogenesis. Catalyzes stereospecifically the conversion of dihydroxyacetone phosphate (DHAP) to D-glyceraldehyde-3-phosphate (G3P).
  Evidence for the pathway: by sequence model

Pathway: gluconeogenesis (carbohydrate biosynthesis) in Ruegeria pomeroyi (strain ATCC 700808 / DSM 15171 / DSS-3) (Silicibacter pomeroyi).
